EC 6.3.4.2: CTP synthase (glutamine hydrolysing) (BRENDA) (part 1 of 5)
Reaction: ATP + UTP + L-glutamine = ADP + phosphate + CTP + L-glutamate
Class: Ligases > Forming carbon-nitrogen bonds > Other carbon-nitrogen ligases
Synonyms: CTP synthase, CTP synthetase, CTP synthetase 1, CTPS, CTPS1, CTPS2, CTPsyn, CTS, cytidine 5'-triphosphate synthase, cytidine 5'-triphosphate synthetase, cytidine triphosphate synthetase, cytidine triphosphate synthetase 1, EcCTPS, pfCTP synthetase, synthetase, cytidine triphosphate, uridine triphosphate aminase, UTP-ammonia ligase, UTP:ammonia ligase (ADP-forming)
BRENDA pathways: glutamate and glutamine metabolism; pyrimidine metabolism
KEGG pathways: Alanine, aspartate and glutamate metabolism; Pyrimidine metabolism
MetaCyc pathways: L-asparagine biosynthesis III (tRNA-dependent); L-citrulline biosynthesis; L-glutamate biosynthesis I; L-glutamine degradation I; UTP and CTP de novo biosynthesis; UTP and CTP dephosphorylation I; UTP and CTP dephosphorylation II; ammonia assimilation cycle III; glutaminyl-tRNAgln biosynthesis via transamidation

Protein:
- Escherichia coli, Lactococcus lactis, Homo sapiens, Bacillus subtilis, Trypanosoma brucei, Saccharomyces cerevisiae, Escherichia coli B / ATCC 11303, Mus musculus, Chlamydia trachomatis, Bos taurus, Rattus norvegicus, Chlamydia trachomatis L2/CPEC, Plasmodium falciparum, Drosophila melanogaster, Caulobacter vibrioides [Iyengar 2003, Bearne 2001, Willemoes 2002, Verschuur 1999, Verschuur 2000, Willemoes 2003, van Kuilenburg 1998, Meng 2001, Hofer 2001, Park 2003, Jorgensen 2003, Pappas 1998, Ostrander 1998, Pappas 1999, Weng 1987, Zalkin 1985, Kizaki 1985, von der Saal 1985, Anderson 1983, Kizaki 1982, Scheit 1982, Kizaki 1981, Weinfeld 1978, Long 1978, Williams 1978]
- further papers [McPartland 1976, Koshland jr. 1974, Scheit 1981, Yang 1996, Wylie 1996a, Kuilenburg 1994, Kang 1989, Yang 1994, Wylie 1996b, Aronow 1987, Robertson 1993, Kizaki 1987, Willemös 2004, MacDonnell 2004, Willemös 2005, Yuan 2005, Kursula 2006, Fijolek 2007, Chang 2007, Choi 2007, Higgins 2008, Roy 2010, Liu 2010, Ingerson-Mahar 2010, Steeves 2011]
- further papers [Gou 2014, Azzam 2013, Chang 2017, Li 2018]
- CTP synthetase type II; Homo sapiens [van Kuilenburg 2000b]
- HB8; Thermus thermophilus, Thermus thermophilus HB8 / ATCC 27634 / DSM 579 [Goto 2003]
- URA7 and URA8 genes encoding CTP synthetase; Saccharomyces cerevisiae [Chang 2008]
- genes CTPS1 and CTPS2; Homo sapiens [Chang 2008]
- harboring the plasmid pMW5; Escherichia coli [Lewis 1989]
- subsp. cremonis; Lactococcus lactis [Wadskov-Hansen 2001]
- A0A0A2SLZ4; Anoxybacillus gonensis, Anoxybacillus gonensis G2 [Sandalli 2014]
- A0A140N932 (BL21(DE3)); Escherichia coli [MacLeod 2006]
- Ctps (X2JCY2); Drosophila melanogaster [Strochlic 2014, Huang 2017, Chang 2017, Wang 2015, Aughey 2016]
- CTPS1 (P17812), CTPS2 (Q9NRF8) (CTPS1 (P17812): CTP synthetase type I; CTPS2 (Q9NRF8): CTP synthetase type II); Homo sapiens [van Kuilenburg 2000a]
- Ctps2 (P70303), Ctps1 (P70698) (Ctps2 (P70303): CTP synthetase type I; Ctps1 (P70698): CTP synthetase type II); Mus musculus [van Kuilenburg 2000a]
- CTPS2 (Q9NRF8); Homo sapiens [Higgins 2007]
- CTPS2 (Q9NRF8) (CTPS2 (Q9NRF8): CTP synthase 2); Homo sapiens [Kassel 2010]
- pyrG (P0A7E5); Escherichia coli [van Kuilenburg 2000a, Endrizzi 2004, Lunn 2004, Lunn 2007, Braun 2007, Lunn 2008]
- pyrG (Q5SIA8); Thermus thermophilus HB8 [Goto 2004]
- pyrG (Q980S6); Saccharolobus solfataricus [Lauritsen 2011]
- URA7 (P28274); Saccharomyces cerevisiae, Saccharomyces cerevisiae ATCC 204508 [Noree 2014]
- URA7 (P28274), URA8 (P38627) (URA7 (P28274): URA7; URA8 (P38627): URA8); Saccharomyces cerevisiae [van Kuilenburg 2000a]

Reaction and mechanism:
- ATP + UTP + L-glutamine = ADP + phosphate + CTP + L-glutamate (mechanism proceeds by formation of a phosphorylated pyrimidinone); Escherichia coli [von der Saal 1985]
- ATP + UTP + L-glutamine = ADP + phosphate + CTP + L-glutamate (mechanism, the initial chemical step catalyzed by CTP synthetase is the phosphorylation of UTP by ATP to form an enzyme-bound intermediate); Escherichia coli [Lewis 1989]

Natural substrates and products:
- CTP limitation increases expression of CTP synthase in Lactococcus lactis. At normal CTP concentrations a terminator is preferentially formed in the pyrG leader, thereby reducing expression of CTP synthase. At low CTP concentrations the RNA polymerase pauses at a stretch of C residues inthe pyrG leader, thereby allowing an antiterminator to form and transcription to proceed; Lactococcus lactis [Jorgensen 2003]
- CTP synthetase plays a pivotal role in the synthesis of CTP and dCTP; Homo sapiens, Mus musculus, Saccharomyces cerevisiae, Escherichia coli [van Kuilenburg 2000a]
- in Lactococcus lactis the pyrG gene product is the only enzyme responsible for the amination of UTP to CTP; Lactococcus lactis [Wadskov-Hansen 2001]
- key enzyme for biosynthesis of cytosine ribonucleotides; Homo sapiens [Verschuur 2000]
- rate-limiting enzyme in the synthesis of cytosine nucleotides from both de novo and uridine-salvage pathways. In human lymphoblastic leukemia cells the synthesis of CTP occurs predominantly via CTP synthetase, whereas in proliferating normal human T lymphocytes the salvage of cytidine is preferred; Homo sapiens [van Kuilenburg 1998]
- regulation of CTP synthetase activity by CTP plays an important role in the regulation of phospholipid synthesis; Saccharomyces cerevisiae [Ostrander 1998]
- repression of the pyrG gene encoding cytidine triphosphate synthetase is responsive to cytidine nucleotide levels and is independent of both uridine nucleotides and PyrR-dependent attenuation; Bacillus subtilis [Meng 2001]
- the enzyme catalyzes the rate-limiting step in synthesis of cytosine nucleotides from both de novo and uridine-salvage pathways; Homo sapiens [van Kuilenburg 2000b]
- the enzyme is allosterically regulated by CTP product inhibition and by reversible phosphorylation; Saccharomyces cerevisiae [Chang 2008]
- the enzyme is one of the key enzymes in pyrimidine nucleotide anabolic pathways. The activity of this enzyme is elevated in various malignancies including acute lymphocytic leukemia; Homo sapiens [Verschuur 1999]
- ATP + UTP + glutamine -> ADP + phosphate + CTP + L-glutamate (CTP synthetase is a cytosolic-associated glutamine amidotransferase enzyme that catalyzes the ATP-dependent transfer of the amide nitrogen from glutamine to the C-4 position of UTP to form CTP. CTP is an essential precursor of all membrane phospholipids that are synthesized via the Kennedy, i.e. CDP-choline and CDP-ethanolamine branches, and CDP-diacylglycerol pathways. The URA7-encoded CTP synthetase is responsible for the majority of the CTP made in vivo. Regulation mechanisms, detailed overview); Saccharomyces cerevisiae [Chang 2008]
- ATP + UTP + glutamine -> ADP + phosphate + CTP + L-glutamate (the CTPS1-encoded enzyme is regulated by reversible phosphorylation at Thr455, regulation mechanisms, overview); Homo sapiens [Chang 2008]
- ATP + UTP + L-glutamine -> ADP + phosphate + CTP + L-glutamate; Escherichia coli, Drosophila melanogaster [Lunn 2007, Lunn 2008, Azzam 2013]
- ATP + UTP + L-glutamine => ADP + phosphate + CTP + L-glutamate; Trypanosoma brucei [Steeves 2011]
- ATP + UTP + NH3 -> ADP + phosphate + CTP; Escherichia coli [Lunn 2007, Lunn 2008]
- ATP + UTP + NH3 -> ADP + phosphate + CTP (CTPS1 is involved in microtubule network formation and/or stabilzation, overview); Homo sapiens [Higgins 2008]
- ATP + UTP + NH4+ -> ADP + phosphate + CTP (last step in CTP biosynthesis); Thermus thermophilus HB8 [Goto 2004]
- UTP + ATP + NH3 -> CTP + ADP + phosphate (the enzyme is regulated in a complex fashion, overview); Escherichia coli [Roy 2010]

Substrates and products:
- CTPS1 interacts with the GST-tagged peptidyl prolyl isomerase Pin1 from Xenopus laevis in a Ser575 phosphorylation-dependent manner, the CTPS1 also binds several other enzyme, e.g. alpha-tubulin, overview; Homo sapiens [Higgins 2008]
- UTP- and CTP-binding structures, overview; Escherichia coli [Lunn 2008]
- the enzyme can utilize NH3 as a substrate; Trypanosoma brucei [Steeves 2011]
- ATP + dUTP + NH4+ -> ADP + phosphate + dCTP; Saccharomyces cerevisiae [Pappas 1999]
- ATP + dUTP + NH4+ -> ADP + phosphate + dCTP (half-saturating concentration of 0.6 mM for dUTP, it is unlikely that this reaction plays a significant physiological role); Lactococcus lactis [Wadskov-Hansen 2001]
- ATP + UTP + CH3NHOH -> ADP + phosphate + ?; Mus musculus [Kizaki 1987]
- ATP + UTP + gamma-L-glutamylhydroxamate -> ADP + phosphate + N4-hydroxy-CTP; Escherichia coli [Lunn 2004]
- ATP + UTP + Gln + H2O -> ADP + CTP + Glu + phosphate; Escherichia coli, Trypanosoma brucei, Homo sapiens [MacLeod 2006, Fijolek 2007, Chang 2007, Higgins 2007, Choi 2007, Lunn 2007]
- ATP + UTP + Gln -> ADP + phosphate + CTP + Glu; Lactococcus lactis, Escherichia coli [Willemös 2004, MacDonnell 2004, Lunn 2004]
- ATP + UTP + glutamine -> ADP + phosphate + CTP + Glu; Escherichia coli, Lactococcus lactis, Mus musculus, Bos taurus, Saccharomyces cerevisiae [Iyengar 2003, Bearne 2001, Willemoes 2002, Kizaki 1981, Weinfeld 1978, Koshland jr. 1974, Yang 1996, Lewis 1989]
- ATP + UTP + glutamine -> ADP + phosphate + CTP + Glu (maximal activity with NH4+ is at least 20% greater than with glutamine); Escherichia coli, Escherichia coli B / ATCC 11303 [Zalkin 1985]
- ATP + UTP + glutamine -> ADP + phosphate + CTP + L-glutamate; Homo sapiens, Saccharomyces cerevisiae [Chang 2008]
- ATP + UTP + hydroxylamine -> ADP + phosphate + N4-hydroxyCTP (activity is about 3fold higher than activity with NH4+); Mus musculus [Kizaki 1987]
- ATP + UTP + hydroxylamine -> ADP + phosphate + N4-OH-CTP; Lactococcus lactis [Willemös 2004]
- ATP + UTP + L-gamma-glutamyl hydrazide -> ADP + phosphate + N4-amino-CTP + L-glutamate; Escherichia coli [Lunn 2004]
- ATP + UTP + L-Gln -> ADP + phosphate + CTP + L-Glu; Homo sapiens [Kassel 2010]
- ATP + UTP + L-glutamine -> ADP + phosphate + CTP + L-glutamate; Anoxybacillus gonensis, Anoxybacillus gonensis G2 [Sandalli 2014]
- ATP + UTP + L-glutamine -> ADP + phosphate + CTP + L-glutamate (CTPS catalyses the ATP-dependent formation of CTP from UTP using either ammonia or L-glutamine as the nitrogen source); Escherichia coli [Lunn 2008]
- ATP + UTP + NH2NH2 -> ADP + phosphate + ?; Mus musculus [Kizaki 1987]
- ATP + UTP + NH2NH2 -> ADP + phosphate + CTP + N4-amino CTP; Escherichia coli [Lunn 2004]
- ATP + UTP + NH2OH -> ADP + phosphate + N4-hydroxy-CTP; Escherichia coli [Lunn 2004]
- ATP + UTP + NH3 -> ADP + CTP + phosphate; Escherichia coli [MacLeod 2006, Lunn 2007]
- ATP + UTP + NH3 -> ADP + phosphate + CTP; Homo sapiens [Higgins 2008]
- ATP + UTP + NH3 -> ADP + phosphate + CTP (CTPS catalyses the ATP-dependent formation of CTP from UTP using either ammonia or L-glutamine as the nitrogen source); Escherichia coli [Lunn 2008]
- ATP + UTP + NH4+ -> ADP + phosphate + CTP; Escherichia coli, Lactococcus lactis, Homo sapiens, Mus musculus, Saccharomyces cerevisiae, Bacillus subtilis, Trypanosoma brucei, Thermus thermophilus, Thermus thermophilus HB8 / ATCC 27634 / DSM 579, Escherichia coli B / ATCC 11303, Chlamydia trachomatis, Bos taurus, Rattus norvegicus, Chlamydia trachomatis L2/CPEC, Thermus thermophilus HB8 [Iyengar 2003, Bearne 2001, Willemoes 2002, Verschuur 1999, van Kuilenburg 2000a, Verschuur 2000, Willemoes 2003, van Kuilenburg 1998, van Kuilenburg 2000b, Meng 2001, Hofer 2001, Park 2003, Jorgensen 2003, Pappas 1998, Ostrander 1998, Wadskov-Hansen 2001, Pappas 1999, Goto 2003, Weng 1987, Zalkin 1985, Kizaki 1985, von der Saal 1985, Anderson 1983, Kizaki 1982, Scheit 1982]
- ATP + UTP + NH4+ -> ADP + phosphate + CTP; further papers [Kizaki 1981, Weinfeld 1978, Long 1978, Williams 1978, McPartland 1976, Koshland jr. 1974, Scheit 1981, Yang 1996, Wylie 1996a, Kuilenburg 1994, Lewis 1989, Kang 1989, Yang 1994, Wylie 1996b, Aronow 1987, Robertson 1993, Kizaki 1987, Willemös 2004, Lunn 2004, Willemös 2005, Goto 2004]
- ATP + UTP + NH4+ => ADP + phosphate + CTP; Escherichia coli [von der Saal 1985]
- ATP + UTP + O-methylhydroxylamine -> ADP + phosphate + N4-methoxyCTP; Mus musculus [Kizaki 1987]
- deoxyATP + UTP + NH4+ -> deoxyADP + phosphate + CTP; Mus musculus [Kizaki 1985]
- deoxyGTP + UTP + NH4+ -> deoxyGDP + phosphate + CTP; Mus musculus, Escherichia coli [Kizaki 1985, Lunn 2007]
- GTP + UTP + NH4+ -> GDP + phosphate + CTP; Mus musculus, Bos taurus, Rattus norvegicus, Trypanosoma brucei, Escherichia coli [Kizaki 1982, Weinfeld 1978, Williams 1978, Fijolek 2007, Lunn 2007]
- L-glutamine + H2O -> L-glutamate + NH3; Rattus norvegicus, Escherichia coli [Williams 1978, Lunn 2004]
- UTP + ATP + NH3 -> CTP + ADP + phosphate (NH3 from glutamine deamination or exogenous); Escherichia coli [Roy 2010]

Cofactors:
- ATP; Homo sapiens, Escherichia coli, Trypanosoma brucei, Drosophila melanogaster [Higgins 2008, Roy 2010, Steeves 2011, Azzam 2013]
- ATP (dependent on); Escherichia coli, Homo sapiens, Saccharomyces cerevisiae [Lunn 2007, Lunn 2008, Chang 2008]

Metals and ions:
- Co2+ (stimulates at a lower level than Mg2+); Escherichia coli [Robertson 1993]
- Mg2+; Escherichia coli, Homo sapiens, Saccharomyces cerevisiae [Lunn 2007, Lunn 2008, Higgins 2008, Chang 2008]
- Mg2+ (absolute requirement); Mus musculus [Kizaki 1987]
- Mg2+ (absolutely dependent on); Mus musculus [Kizaki 1985]
- Mg2+ (assay with 10 mM Mg2+); Escherichia coli [Braun 2007]
- Mg2+ (assay with 10 mM MgCl2); Escherichia coli, Homo sapiens [MacLeod 2006, Chang 2007, Choi 2007, Lunn 2007]
- Mg2+ (assay with 30 mM MgCl2); Trypanosoma brucei [Fijolek 2007]
- Mg2+ (dUTP-dependent activity is dependent on Mg2+, maximal activity at 4 mM); Saccharomyces cerevisiae [Pappas 1999]
- Mg2+ (dependent on 4 mM Mg2+ for maximal activity); Saccharomyces cerevisiae [Yang 1994]
- Mg2+ (required, no activity in absence of); Mus musculus [Kizaki 1981]
- Mg2+ (required, the activation curve for free Mg2+ concentration is greatly dependent on whether the concentration of ATP and UTP are near saturating); Lactococcus lactis [Wadskov-Hansen 2001]
- Mg2+ (sequence displays a Mg2+ binding site); Anoxybacillus gonensis [Sandalli 2014]
- Mg2+ (the enzyme requires more Mg2+ for full catalytic activity than required simply to complex the nucleotide substrate. Half-saturation value for Mg2+ is 2.6 mM for the reaction with NH4+ and 2.4 mM for the glutamine-dependent reaction); Escherichia coli [Robertson 1993]
- Mn2+ (stimulates at a lower level than Mg2+); Escherichia coli [Robertson 1993]

Activators (+):
- activation potency in descending order: GTP = 6-thio-GTP, ITP = guanosine 5'-tetraphosphate, O6-methyl-GTP, 2'-deoxy-GTP, no activation with guanosine, GMP, GDP, 2',3'-dideoxy-GTP, acycloguanosine, and acycloguanosine monophosphate, indicating that the 5'-triphosphate, 2'-OH, and 3'-OH are required for full activation, binding structures and kinetics, overview; Escherichia coli [Lunn 2007]
- binding of the substrates ATP and UTP, or the product CTP, promotes oligomerization of CTPS from inactive dimers to active tetramers, Gly142 is critical for nucleotide-dependent oligomerization of CTPS to active tetramers; Escherichia coli [Lunn 2008]
- the URA7-encoded enzyme is phosphorylated by protein kinases A and C at Ser424, and these phosphorylations stimulate CTP synthetase activity and increase cellular CTP levels and the utilization of the Kennedy pathway; Saccharomyces cerevisiae [Chang 2008]
- 2'-deoxy-GTP (0 mM guanosine, kact: 1.5/sec, KA: 0.21 mM, Ki: 0.36 mM); Escherichia coli [Lunn 2007]
- 2'-deoxy-GTP (the GTP analogue is capable of activating Gln-dependent CTP formation); Escherichia coli [Lunn 2007]
- 2-mercaptoethanol (required for optimal activity, above 50 mM increase activity to 221%); Mus musculus [Kizaki 1981]
- 2-mercaptoethanol (stimulates); Saccharomyces cerevisiae [Yang 1994]
- 6-thio-GTP (the GTP analogue is capable of activating Gln-dependent CTP formation); Escherichia coli [Lunn 2007]
- 6-thioguanosine 5'-triphosphate (0 mM guanosine, kact: 8.5/sec, KA: 0.035 mM, Ki: 0.27 mM); Escherichia coli [Lunn 2007]
- dithiothreitol (required for optimal activity, above 50 mM increase activity to 223% mM); Mus musculus [Kizaki 1981]
- GDP (slight activation); Mus musculus [Kizaki 1985]
- GMP (slight activation); Mus musculus [Kizaki 1985]
- GTP; Homo sapiens [Higgins 2008]
- GTP (0 mM guanosine, kact: 10.6/sec, KA: 0.081 mM, Ki: 0.28 mM); Escherichia coli [Lunn 2007]
- GTP (0.1 mM guanosine, kact: 10.3/sec, KA: 0.088 mM, Ki: 0.22 mM); Escherichia coli [Lunn 2007]
- GTP (0.2 mM guanosine, kact: 8.2/sec, KA: 0.078 mM, Ki: 0.12 mM); Escherichia coli [Lunn 2007]
- GTP (GTP acts a positive allosteric effector for Gln-dependent CTP formation. However, at concentrations exceeding 0.15 mM, GTP inhibits Gln-dependent CTP formation. Moreover, GTP is an inhibitor of NH3-dependent CTP formation at all concentrations); Escherichia coli [Roy 2010]
- GTP (activates enzyme-catalyzed glutamine hydrolysis); Escherichia coli [MacDonnell 2004]
- GTP (activates glutamine reaction, no activation of ammonia reaction); Mus musculus [Kizaki 1985]
- GTP (activates glutamine-dependent CTP formation at concentrations below 0.2 mM); Trypanosoma brucei [Steeves 2011]
- GTP (allosteric activator); Lactococcus lactis [Willemös 2005]
- GTP (allosteric effector, structural requirements for activation are stringent, but requirements for inhibition are lax. GTP promotes Gln hydrolysis but inhibits Gln-dependent CTP formation at concentrations of over 0.15 mM); Escherichia coli [Lunn 2007]
- GTP (essential activator when glutamine is the nitrogen source); Mus musculus [Kizaki 1982]
- GTP (not essential, but acts as activator on the glutamine reaction, optimal activation at 1 mM); Mus musculus [Kizaki 1981]
- GTP (required as allosteric effector to promote reaction with glutamine as substrate, GTP functions by stabilizing the protein conformation that binds the tetrahedral intermediate(s) formed during glutamine hydrolysis); Escherichia coli [Bearne 2001]
- GTP (required as an allosteric effector to promote glutamine hydrolysis); Escherichia coli [Iyengar 2003]
- GTP (required, activates); Escherichia coli [Lunn 2008]
- GTP (stimulates reaction with ATP, UTP and Gln); Lactococcus lactis [Willemös 2004]
- GTP (the binding of GTP to the allosteric site promotes coordination of the phosphorylation of UTP and hydrolysis of glutamine for optimal efficiency in CTP synthesis rather than just acting to increase the rate of glutamine hydrolysis itself); Lactococcus lactis [Willemoes 2002]
- guanosine 5'-tetraphosphate (0 mM guanosine, kact: 4/sec, KA: 0.19 mM, Ki: 0.5 mM); Escherichia coli [Lunn 2007]
- guanosine 5'-tetraphosphate (the GTP analogue is capable of activating Gln-dependent CTP formation); Escherichia coli [Lunn 2007]
- ITP (0 mM guanosine, kact: 5.2/sec, KA: 2.9 mM, Ki: 4.5 mM); Escherichia coli [Lunn 2007]
- ITP (the GTP analogue is capable of activating Gln-dependent CTP formation); Escherichia coli [Lunn 2007]
- O-methylguanosine 5'-triphosphate (0 mM guanosine, kact: 2.8/sec, KA: 0.13 mM, Ki: 0.29 mM); Escherichia coli [Lunn 2007]
- O6-methyl-GTP (the GTP analogue is capable of activating Gln-dependent CTP formation); Escherichia coli [Lunn 2007]

References:
[Iyengar 2003] Iyengar, A.; Bearne, S.L. Aspartate-107 and leucine-109 facilitate efficient coupling of glutamine hydrolysis to CTP synthesis by Escherichia coli CTP synthase (2003), Biochem. J., 369, 497-507.
[Bearne 2001] Bearne, S.L.; Hekmat, O.; Macdonnell, J.E. Inhibition of Escherichia coli CTP synthase by glutamate gamma-semialdehyde and the role of the allosteric effector GTP in glutamine hydrolysis (2001), Biochem. J., 356, 223-232.
[Willemoes 2002] Willemoes, M.; Sigurskjold, B.W. Steady-state kinetics of the glutaminase reaction of CTP synthase from Lactococcus lactis. The role of the allosteric activator GTP incoupling between glutamine hydrolysis and CTP synthesis (2002), Eur. J. Biochem., 269, 4772-4779.
[Verschuur 1999] Verschuur, A.C.; van Gennip, A.H.; Muller, E.J.; Voute, P.A.; Vreken, P.; Van Kuilenburg, A.B. Cytidine triphosphate synthase activity and mRNA expression in normal human blood cells (1999), Biol. Chem., 380, 41-46.
[van Kuilenburg 2000a] van Kuilenburg, A.B.; Meinsma, R.; Vreken, P.; Waterham, H.R.; van Gennip, A.H. Identification of a cDNA encoding an isoform of human CTP synthetase (2000), Biochim. Biophys. Acta, 1492, 548-552.
[Verschuur 2000] Verschuur, A.C.; Van Gennip, A.H.; Leen, R.; Meinsma, R.; Voute, P.A.; van Kuilenburg, A.B. In vitro inhibition of cytidine triphosphate synthetase activity by cyclopentenyl cytosine in paediatric acute lymphocytic leukaemia (2000), Br. J. Haematol., 110, 161-169.
[Willemoes 2003] Willemoes, M.; Larsen, S. Substrate inhibition of Lactococcus lactis cytidine 5'-triphosphate synthase by ammonium chloride is enhanced by salt-dependent tetramer dissociation (2003), Arch. Biochem. Biophys., 413, 17-22.
[van Kuilenburg 1998] van Kuilenburg, A.B.P.; Elzinga, L.; Van Gennip, A.H. Kinetic properties of CTP synthetase from HL-60 cells (1998), Adv. Exp. Med. Biol., 431, 255-258.
[van Kuilenburg 2000b] van Kuilenburg, A.B.P.; Meinsma, R.; Vreken, P.; Waterham, H.R.; van Gennip, A.H. Isoforms of human CTP synthetase (2000), Adv. Exp. Med. Biol., 486, 257-261.
[Meng 2001] Meng, Q.; Switzer, R.L. Regulation of transcription of the Bacillus subtilis pyrG gene, encoding cytidine triphosphate synthetase (2001), J. Bacteriol., 183, 5513-5522.
[Hofer 2001] Hofer, A.; Steverding, D.; Chabes, A.; Brun, R.; Thelander, L. Trypanosoma brucei CTP synthetase: a target for the treatment of African sleeping sickness (2001), Proc. Natl. Acad. Sci. USA, 98, 6412-6416.
[Park 2003] Park, T.S.; O'Brien, D.J.; Carman, G.M. Phosphorylation of CTP synthetase on Ser36, Ser330, Ser354, and Ser454 regulates the levels of CTP and phosphatidylcholine synthesis in Saccharomyces cerevisiae (2003), J. Biol. Chem., 278, 20785-20794.
[Jorgensen 2003] Jorgensen, C.M.; Hammer, K.; Martinussen, J. CTP limitation increases expression of CTP synthase in Lactococcus lactis (2003), J. Bacteriol., 185, 6562-6574.
[Pappas 1998] Pappas, A.; Yang, W.L.; Park, T.S.; Carman, G.M. Nucleotide-dependent tetramerization of CTP synthetase from Saccharomyces cerevisiae (1998), J. Biol. Chem., 273, 15954-15960.
[Ostrander 1998] Ostrander, D.B.; O'Brien, D.J.; Gorman, J.A.; Carman, G.M. Effect of CTP synthetase regulation by CTP on phospholipid synthesis in Saccharomyces cerevisiae (1998), J. Biol. Chem., 273, 18992-19001.
[Wadskov-Hansen 2001] Wadskov-Hansen, S.L.; Willemoes, M.; Martinussen, J.; Hammer, K.; Neuhard, J.; Larsen, S. Cloning and verification of the Lactococcus lactis pyrG gene and characterization of the gene product, CTP synthase (2001), J. Biol. Chem., 276, 38002-38009.
[Pappas 1999] Pappas, A.; Park, T.S.; Carman, G.M. Characterization of a novel dUTP-dependent activity of CTP synthetase from Saccharomyces cerevisiae (1999), Biochemistry, 38, 16671-16677.
[Goto 2003] Goto, M.; Omi, R.; Hoseki, J.; Nakagawa, N.; Miyahara, I.; Hirotsu, K. Expression, purification and preliminary X-ray characterization of CTP synthetase from Thermus thermophilus HB8 (2003), Acta Crystallogr. Sect. D, 59, 551-553.
[Weng 1987] Weng, M.; Zalkin, H. Structural role for a conserved region in the CTP synthetase glutamine amide transfer domain (1987), J. Bacteriol., 169, 3023-3028.
[Zalkin 1985] Zalkin, H. CTP synthetase (1985), Methods Enzymol., 113, 282-287.
[Kizaki 1985] Kizaki, H.; Ohsaka, F.; Sakurada, T. CTP synthetase from Ehrlich ascites tumor cells. Subunit stoichiometry and regulation of activity (1985), Biochim. Biophys. Acta, 829, 34-43.
[von der Saal 1985] von der Saal, W.; Villafranca, J.J.; Anderson, P.M. Cytidine-5'-triphosphate synthetase catalyzes the phosphorylation of uridine 5'-triphosphate by adenosine 5'-triphosphate (1985), J. Am. Chem. Soc., 107, 703-704.
[Anderson 1983] Anderson, P.M. CTP synthetase from Escherichia coli: an improved purification procedure and characterization of hysteretic and enzyme concentration effects on kinetic properties (1983), Biochemistry, 22, 3285-3292.
[Kizaki 1982] Kizaki, H.; Ohsaka, F.; Sakurada, T. Role of GTP in CTP synthetase from Ehrlich ascites tumor cells (1982), Biochem. Biophys. Res. Commun., 108, 286-291.
[Scheit 1982] Scheit, K.H.; Linke, H.J. Substrate specificity of CTP synthetase from Escherichia coli (1982), Eur. J. Biochem., 126, 57-60.
[Kizaki 1981] Kizaki, H.; Sakurada, T.; Weber, G. Purification and properties of CTP synthetase from Ehrlich ascites tumor cells (1981), Biochim. Biophys. Acta, 662, 48-54.
[Weinfeld 1978] Weinfeld, H.; Savage, C.R.; McPartland, R.P. CTP synthetase of bovine calf liver (1978), Methods Enzymol., 51, 84-90.
[Long 1978] Long, C.; Koshland jr., D.E. Cytidine triphosphate synthetase (1978), Methods Enzymol., 51, 79-83.
[Williams 1978] Williams, J.C.; Kizaki, H.; Weber, G.; Morris, H.P. Increased CTP synthetase activity in cancer cells (1978), Nature, 271, 71-73.
[McPartland 1976] McPartland, R.P.; Weinfeld, H. Cytidine 5'-triphosphate synthetase of calf liver (1976), J. Biol. Chem., 251, 4372-4378.
[Koshland jr. 1974] Koshland jr., D.E.; Levitzki, A. CTP synthetase and related enzymes (1974), The Enzymes, 3rd Ed. (Boyer, P. D. , ed. ), 10, 539-559.
[Scheit 1981] Scheit, K.H.; Linke, H.J. Substrate specificity of CTP synthetase from E. coli (1981), Nucleic Acids Res., 9, 229-233.
[Yang 1996] Yang, W.L.; Carman, G.M. Phosphorylation and regulation of CTP synthetase from Saccharomyces cerevisiae by protein kinase A (1996), J. Biol. Chem., 271, 28777-28783.
[Wylie 1996a] Wylie, J.L.; Wang, L.L.; Tipples, G.; McClarty, G. A single point mutation in CTP synthetase of Chlamydia trachomatis confers resistance to cyclopentenyl cytosine (1996), J. Biol. Chem., 271, 15393-15400.
[Kuilenburg 1994] Kuilenburg, A.B.P.; Elzinga, L.; van den Berg, A.A.; Slingerland, R.J.; van Gennip, A.H. A fast and novel assay of CTP synthetase. Evidence for hysteretic properties of the mammalian enzyme (1994), Anticancer Res., 14, 411-416.
[Lewis 1989] Lewis, D.A.; Villafranca, J.J. Investigation of the mechanism of CTP synthetase using rapid quench and isotope partitioning methods (1989), Biochemistry, 28, 8454-8459.
[Kang 1989] Kang, G.J.; Cooney, D.A.; Moyer, J.D.; Kelley, J.A.; Kim, H.Y.; Marquez, V.E.; Johns, D.G. Cyclopentenylcytosine triphosphate. Formation and inhibition of CTP synthetase (1989), J. Biol. Chem., 264, 713-718.
[Yang 1994] Yang, W.L.; McDonough, V.M.; Ozier-Kalogeropoulos, O.; Adeline, M.T.; Flocco, M.T.; Carman, G.M. Purification and characterization of CTP synthetase, the product of the URA7 gene in Saccharomyces cerevisiae (1994), Biochemistry, 33, 10785-10793.
[Wylie 1996b] Wylie, J.L.; Berry, J.D.; McClarty, G. Chlamydia trachomatis CTP synthetase: molecular characterization and developmental regulation of expression (1996), Mol. Microbiol., 22, 631-642.
[Aronow 1987] Aronow, B.; Ullman, B. In situ regulation of mammalian CTP synthetase by allosteric inhibition (1987), J. Biol. Chem., 262, 5106-5112.
[Robertson 1993] Robertson, J.G.; Villafranca, J.J. Characterization of metal ion activation and inhibition of CTP synthetase (1993), Biochemistry, 32, 3769-3777.
[Kizaki 1987] Kizaki, H.; Ohsaka, F.; Sakurada, T. Synthesis of N4-substituted CTP by mammalian CTP synthetase (1987), Biochem. Biophys. Res. Commun., 145, 569-574.
[Willemös 2004] Willemös, M. Competition between ammonia derived from internal glutamine hydrolysis and hydroxylamine present in the solution for incorporation into UTP as catalysed by Lactococcus lactis CTP synthase (2004), Arch. Biochem. Biophys., 424, 105-111.
[Endrizzi 2004] Endrizzi, J.A.; Kim, H.; Anderson, P.M.; Baldwin, E.P. Crystal structure of Escherichia coli cytidine triphosphate synthetase, a nucleotide-regulated glutamine amidotransferase/ATP-dependent amidoligase fusion protein and homologue of anticancer and antiparasitic drug targets (2004), Biochemistry, 43, 6447-6463.
[MacDonnell 2004] MacDonnell, J.E.; Lunn, F.A.; Bearne, S.L. Inhibition of E. coli CTP synthase by the "positive" allosteric effector GTP (2004), Biochim. Biophys. Acta, 1699, 213-220.
[Lunn 2004] Lunn, F.A.; Bearne, S.L. Alternative substrates for wild-type and L109A E. coli CTP synthases: kinetic evidence for a constricted ammonia tunnel (2004), Eur. J. Biochem., 271, 4204-4212.
[Willemös 2005] Willemös, M.; Molgaard, A.; Johansson, E.; Martinussen, J. Lid L11 of the glutamine amidotransferase domain of CTP synthase mediates allosteric GTP activation of glutaminase activity (2005), FEBS J., 272, 856-864.
[Yuan 2005] Yuan, P.; Hendriks, E.F.; Fernandez, H.R.; O'Sullivan, W.J.; Stewart, T.S. Functional expression of the gene encoding cytidine triphosphate synthetase from Plasmodium falciparum which contains two novel sequences that are potential antimalarial targets (2005), Mol. Biochem. Parasitol., 143, 200-208.
[Goto 2004] Goto, M.; Omi, R.; Nakagawa, N.; Miyahara, I.; Hirotsu, K. Crystal structures of CTP synthetase reveal ATP, UTP, and glutamine binding sites (2004), Structure, 12, 1413-1423.
[Kursula 2006] Kursula, P.; Flodin, S.; Ehn, M.; Hammarstroem, M.; Schueler, H.; Nordlund, P.; Stenmark, P. Structure of the synthetase domain of human CTP synthetase, a target for anticancer therapy (2006), Acta Crystallogr. Sect. F, 62, 613-617.
[MacLeod 2006] MacLeod, T.J.; Lunn, F.A.; Bearne, S.L. The role of lysine residues 297 and 306 in nucleoside triphosphate regulation of E. coli CTP synthase: inactivation by 2,3-dialdehyde ATP and mutational analyses (2006), Biochim. Biophys. Acta, 1764, 199-210.
[Fijolek 2007] Fijolek, A.; Hofer, A.; Thelander, L. Expression, purification, characterization, and in vivo targeting of trypanosome CTP synthetase for treatment of African sleeping sickness (2007), J. Biol. Chem., 282, 11858-11865.
[Chang 2007] Chang, Y.F.; Martin, S.S.; Baldwin, E.P.; Carman, G.M. Phosphorylation of human CTP synthetase 1 by protein kinase C: identification of Ser(462) and Thr(455) as major sites of phosphorylation (2007), J. Biol. Chem., 282, 17613-17622.
[Higgins 2007] Higgins, M.J.; Graves, P.R.; Graves, L.M. Regulation of human cytidine triphosphate synthetase 1 by glycogen synthase kinase 3 (2007), J. Biol. Chem., 282, 29493-29503.
[Choi 2007] Choi, M.G.; Carman, G.M. Phosphorylation of human CTP synthetase 1 by protein kinase A: identification of Thr455 as a major site of phosphorylation (2007), J. Biol. Chem., 282, 5367-5377.
[Lunn 2007] Lunn, F.A.; Macdonnell, J.E.; Bearne, S.L. Structural requirements for the activation of Escherichia coli CTP synthase by the allosteric effector GTP are stringent, but requirements for inhibition are Lax (2007), J. Biol. Chem., 283, 2010-2020.
[Braun 2007] Braun, O.; Knipp, M.; Chesnov, S.; Vasak, M. Specific reactions of S-nitrosothiols with cysteine hydrolases: A comparative study between dimethylargininase-1 and CTP synthetase (2007), Protein Sci., 16, 1522-1534.
[Lunn 2008] Lunn, F.A.; Macleod, T.J.; Bearne, S.L. Mutational analysis of conserved glycine residues 142, 143 and 146 reveals Gly(142) is critical for tetramerization of CTP synthase from Escherichia coli (2008), Biochem. J., 412, 113-121.
[Higgins 2008] Higgins, M.J.; Loiselle, D.; Haystead, T.A.; Graves, L.M. Human cytidine triphosphate synthetase 1 interacting proteins (2008), Nucleosides Nucleotides Nucleic Acids, 27, 850-857.
[Chang 2008] Chang, Y.F.; Carman, G.M. CTP synthetase and its role in phospholipid synthesis in the yeast Saccharomyces cerevisiae (2008), Prog. Lipid Res., 47, 333-339.
[Roy 2010] Roy, A.C.; Lunn, F.A.; Bearne, S.L. Inhibition of CTP synthase from Escherichia coli by xanthines and uric acids (2010), Bioorg. Med. Chem. Lett., 20, 141-144.
[Lauritsen 2011] Lauritsen, I.; Willemoes, M.; Jensen, K.F.; Johansson, E.; Harris, P. Structure of the dimeric form of CTP synthase from Sulfolobus solfataricus (2011), Acta Crystallogr. Sect. F, 67, 201-208.
[Kassel 2010] Kassel, K.M.; Au, d.a..R.; Higgins, M.J.; Hines, M.; Graves, L.M. Regulation of human cytidine triphosphate synthetase 2 by phosphorylation (2010), J. Biol. Chem., 285, 33727-33736.
[Liu 2010] Liu, J.L. Intracellular compartmentation of CTP synthase in Drosophila (2010), J. Genet. Genomics, 37, 281-296.
[Ingerson-Mahar 2010] Ingerson-Mahar, M.; Briegel, A.; Werner, J.N.; Jensen, G.J.; Gitai, Z. The metabolic enzyme CTP synthase forms cytoskeletal filaments (2010), Nat. Cell Biol., 12, 739-746.
[Steeves 2011] Steeves, C.H.; Bearne, S.L. Activation and inhibition of CTP synthase from Trypanosoma brucei, the causative agent of African sleeping sickness (2011), Bioorg. Med. Chem. Lett., 21, 5188-5190.
[Gou 2014] Gou, K.M.; Chang, C.C.; Shen, Q.J.; Sung, L.Y.; Liu, J.L. CTP synthase forms cytoophidia in the cytoplasm and nucleus (2014), Exp. Cell Res., 323, 242-253.
[Azzam 2013] Azzam, G.; Liu, J.L. Only one isoform of Drosophila melanogaster CTP synthase forms the cytoophidium (2013), PLoS Genet., 9, e1003256.
[Strochlic 2014] Strochlic, T.I.; Stavrides, K.P.; Thomas, S.V.; Nicolas, E.; OReilly, A.M.; Peterson, J.R. Ack kinase regulates CTP synthase filaments during Drosophila oogenesis (2014), EMBO Rep., 15, 1184-1191 .
[Huang 2017] Huang, Y.; Wang, J.J.; Ghosh, S.; Liu, J.L. Critical roles of CTP synthase N-terminal in cytoophidium assembly (2017), Exp. Cell Res., 354, 122-133 .
[Chang 2017] Chang, C.C.; Jeng, Y.M.; Peng, M.; Keppeke, G.D.; Sung, L.Y.; Liu, J.L. CTP synthase forms the cytoophidium in human hepatocellular carcinoma (2017), Exp. Cell Res., 361, 292-299 .
[Wang 2015] Wang, P.Y.; Lin, W.C.; Tsai, Y.C.; Cheng, M.L.; Lin, Y.H.; Tseng, S.H.; Chakraborty, A.; Pai, L.M. Regulation of CTP synthase filament formation during DNA endoreplication in Drosophila (2015), Genetics, 201, 1511-1523 .
[Li 2018] Li, X.; Xie, J.; Hei, M.; Tang, J.; Wang, Y.; Foerster, E.; Zhao, S. High level of CTP synthase induces formation of cytoophidia in cortical neurons and impairs corticogenesis (2018), Histochem. Cell Biol., 149, 61-73 .
[Noree 2014] Noree, C.; Monfort, E.; Shiau, A.K.; Wilhelm, J.E. Common regulatory control of CTP synthase enzyme activity and filament formation (2014), Mol. Biol. Cell, 25, 2282-2290 .
[Aughey 2016] Aughey, G.; Grice, S.; Liu, J. The Interplay between Myc and CTP synthase in Drosophila (2016), PLoS Genet., 12, e1005867 .
[Sandalli 2014] Sandalli, C.; Saral, A.; Uelker, S.; Karaoglu, H.; Belduez, A.; Copur Cicek, A. Cloning, expression, and characterization of a novel CTP synthase gene from Anoxybacillus gonensis G2 (2014), Turk. J. Biol., 38, 111-117 .